Pathway: UMP biosynthesis via de novo pathway
Organism: Shewanella baltica (strain OS155 / ATCC BAA-1091)

Class: Pyrimidine metabolism

Sub-pathway: (S)-dihydroorotate from bicarbonate
Step 3 of 3: Dihydroorotase, gene pyrC (Sbal_3344), UniProt A3D7V9, EC 3.5.2.3
  (S)-dihydroorotate + H2O = N-carbamoyl-L-aspartate + H(+) [RHEA:24296]
  Cofactors: Zn(2+)
  Evidence for the pathway: by sequence model

Sub-pathway: orotate from (S)-dihydroorotate (quinone route)
Step 1 of 1: Dihydroorotate dehydrogenase (quinone), gene pyrD (Sbal_2439), UniProt A3D5B9, EC 1.3.5.2
  (S)-dihydroorotate + a quinone = orotate + a quinol [RHEA:30187]
  Cofactors: FMN
  Location: Cell membrane; Peripheral membrane protein
  Function: Catalyzes the conversion of dihydroorotate to orotate with quinone as electron acceptor.
  Evidence for the pathway: by sequence model
